C1b-C7x:*-O7x:C1c+O1a-C1y+O6a; O1a-O7x:*-C7x:C1c-C1y
KEGG reaction class RC01748 (atom-type changes at the reaction centre, the different atoms and the matched atoms)

Substrate-product pairs:
* Rifamycin W / Rifamycin Z

Reactions:
* Rifamycin W <=> Rifamycin Z (R06993)

Pathways:
* Biosynthesis of ansamycins (rn01051)
* Biosynthesis of secondary metabolites (rn01110)
